An enzyme

## Reaction
  beta-D-fructose 2,6-bisphosphate + H2O = D-fructose 6-phosphate + phosphate

## Reactions in KEGG
  beta-D-Fructose 2,6-bisphosphate + H2O <=> D-Fructose 6-phosphate + Orthophosphate (R00763)
  beta-D-Fructose 2,6-bisphosphate + H2O <=> beta-D-Fructose 6-phosphate + Orthophosphate (R02731)

## Substrates
  beta-D-fructose 2,6-bisphosphate; H2O

## Products
  D-fructose 6-phosphate; phosphate

## Pathways
  Fructose and mannose metabolism (map00051)
  Metabolic pathways (map01100)

The enzyme described above: fructose-2,6-bisphosphate 2-phosphatase
EC 3.1.3.46
Class: Hydrolases > Acting on ester bonds > Phosphoric-monoester hydrolases
Systematic name: beta-D-fructose-2,6-bisphosphate 2-phosphohydrolase
Also called: fructose-2,6-bisphosphatase; D-fructose-2,6-bisphosphate 2-phosphohydrolase

## Comment
  The enzyme copurifies with EC 2.7.1.105 6-phosphofructo-2-kinase. (cf. EC 3.1.3.54 fructose-2,6-bisphosphate 6-phosphatase).

## Orthologs
  6-phosphofructo-2-kinase / fructose-2,6-biphosphatase 1 (PFKFB1, K19028): human PFKFB1
  6-phosphofructo-2-kinase / fructose-2,6-biphosphatase 3 (PFKFB3, K01103): human PFKFB1, PFKFB2, PFKFB3, PFKFB4; Arabidopsis F2KP
  6-phosphofructo-2-kinase / fructose-2,6-biphosphatase 2 (PFKFB2, K19029): human PFKFB2; budding yeast FBP26
  6-phosphofructo-2-kinase / fructose-2,6-biphosphatase 4 (PFKFB4, K19030): human PFKFB4; budding yeast YLR345W
  fructose-2,6-bisphosphatase (TIGAR, K14634): human TIGAR

## History
  EC 3.1.3.46 created 1984

## References
  van Schaftingen E et al. Fructose-2,6-bisphosphatase from rat liver. Eur J Biochem 124:143-9 (1982) PMID:6282585
